RHEA:11792: alkene monooxygenase

Enzyme classification: EC 1.14.13.69, alkene monooxygenase
Equation: propene + NADH + O2 + H(+) = 1,2-epoxypropane + NAD(+) + H2O
Left side:
- propene: CHEBI:16052; formula C3H6, charge 0; SMILES C=CC
- NADH [NADH(2−)]: CHEBI:57945; formula C21H27N7O14P2, charge -2; SMILES NC(=O)C1=CN([C@@H]2O[C@H](COP(=O)([O-])OP(=O)([O-])OC[C@H]3O[C@@H](n4cnc5c(N)ncnc54)[C@H](O)[C@@H]3O)[C@@H](O)[C@H]2O)C=CC1
- O2 [dioxygen]: CHEBI:15379; formula O2, charge 0; SMILES O=O
- H(+) [hydron]: CHEBI:15378; formula H, charge 1; SMILES [H+]
Right side:
- 1,2-epoxypropane: CHEBI:38685; formula C3H6O, charge 0; SMILES CC1CO1
- NAD(+) [NAD(1−)]: CHEBI:57540; formula C21H26N7O14P2, charge -1; SMILES NC(=O)c1ccc[n+]([C@@H]2O[C@H](COP(=O)([O-])OP(=O)([O-])OC[C@H]3O[C@@H](n4cnc5c(N)ncnc54)[C@H](O)[C@@H]3O)[C@@H](O)[C@H]2O)c1
- H2O [water]: CHEBI:15377; formula H2O, charge 0; SMILES O
Reaction SMILES (left to right): C=CC.NC(=O)C1=CN([C@@H]2O[C@H](COP(=O)([O-])OP(=O)([O-])OC[C@H]3O[C@@H](N4C=NC5=C4N=CN=C5N)[C@H](O)[C@@H]3O)[C@@H](O)[C@H]2O)C=CC1.O=O.[H+]>>[H]C1(C)CO1.NC(=O)C1=CC=C[N+]([C@@H]2O[C@H](COP(=O)([O-])OP(=O)([O-])OC[C@H]3O[C@@H](N4C=NC5=C4N=CN=C5N)[C@H](O)[C@@H]3O)[C@@H](O)[C@H]2O)=C1.[H]O[H]
Status: approved, chemically balanced.
Gene Ontology function: GO:0018645 alkene monooxygenase activity
Cross-references: MetaCyc RXN-9957; KEGG R07194

Enzymes curated in Swiss-Prot (3 proteins, 1 organisms):
- Xanthobacter versatilis: xamoA, Alkene monooxygenase system, oxygenase component subunit alpha (O87082; experimental; PMID:1444418, PMID:9312093); xamoE, Alkene monooxygenase system, oxygenase component subunit beta (Q9ZET3; experimental; PMID:1444418, PMID:9312093); xamoB, Alkene monooxygenase system, oxygenase component subunit gamma (Q9ZET6; experimental; PMID:1444418, PMID:9312093)

Literature: PMID:10103255, PMID:1444418, PMID:9312093
